Pathway figure: Regulation of DNA damage tolerance by proliferating cell nuclear antigen modification
Paper: Mechanism of DNA damage tolerance. Xin Bi. World J Biol Chem. 2015 Aug 26;6(3):48-56. PMC4549768, Figure 2
Candidate Homo sapiens genes, from OCR of the figure and alias matching: POLN, RAD18, PCNA, SRS2

Caption: Regulation of DNA damage tolerance by proliferating cell nuclear antigen modification. PCNA is a homotrimer that can be modified at K164 by either ubiquitin or SUMO. It can also be sumoylated at K127. PCNA mono-ubiquitination (mono-Ub) by Rad6/Rad18 facilitates the recruitment of TLS polymerases thereby promoting TLS. Extension of mono-Ub with a K63-linked Ub chain (poly-Ub) by Rad5/Ubc13/Mms2 promotes Rad5-dependent error-free TS pathway. PCNA sumoylation recruits Srs2 that inhibits the salvage HR pathway. HR: Homologous recombination; K: Lysine; PCNA: Proliferating cell nuclear antigen; S: Synthesis; SUMO: Small ubiquitin-like modifier; TLS: Translesion synthesis; TS: Template switching; Ub: Ubiquitin.
